Curated chemical-gene interactions, Comparative Toxicogenomics Database
Organism: Cricetulus griseus

The compound results in decreased activity of protein:
- PAM (PMID 16704972)

Compound: potassium ferrocyanide (MeSH C031835)
